VMS1 (SGD:S000002456)
GO-CAM causal activity model. Organism: Saccharomyces cerevisiae S288C.

Annotated activities:
- VMS1 acts in mitochondria-associated ubiquitin-dependent protein catabolic process [mutant phenotype: PMID 21070972]
- VMS1 acts in nuclear protein quality control by the ubiquitin-proteasome system [mutant phenotype: PMID 22718752]
- VMS1 acts in ERAD pathway [mutant phenotype: PMID 21148305]
- VMS1 has peptidyl-tRNA hydrolase activity [direct assay: PMID 29632312]
- VMS1 has zinc ion binding [automatically integrated combinatorial: PMID 30358795]
Other statements:
- VMS1 (located in cytoplasm) [high throughput direct assay: PMID 14562095]
- VMS1 (located in cytosol) [direct assay: PMID 21070972]
- VMS1 (located in endoplasmic reticulum membrane) [direct assay: PMID 21148305]
- VMS1 (located in mitochondrion) [high throughput direct assay: PMID 14576278]
- VMS1 (part of Cdc48p-Npl4p-Vms1p AAA ATPase complex) [direct assay: PMID 21070972]